2-deoxy-D-ribose 1-phosphate degradation in Helicobacter pylori (strain ATCC 700392 / 26695) (Campylobacter pylori)

Class: Carbohydrate degradation

Sub-pathway: D-glyceraldehyde 3-phosphate and acetaldehyde from 2-deoxy-alpha-D-ribose 1-phosphate
Step 1 of 2: Phosphopentomutase, gene deoB (HP_1179), UniProt P56195, EC 5.4.2.7
  2-deoxy-alpha-D-ribose 1-phosphate = 2-deoxy-D-ribose 5-phosphate [RHEA:27658]
  alpha-D-ribose 1-phosphate = D-ribose 5-phosphate [RHEA:18793]
  Cofactors: Mn(2+)
  Location: Cytoplasm
  Function: Isomerase that catalyzes the conversion of deoxy-ribose 1-phosphate (dRib-1-P) and ribose 1-phosphate (Rib-1-P) to deoxy-ribose 5-phosphate (dRib-5-P) and ribose 5-phosphate (Rib-5-P), respectively.
  Evidence for the pathway: by sequence model
